Pathway figure: IL-21 signaling pathway
Paper: The Biological Effects of IL-21 Signaling on B-Cell-Mediated Responses in Organ Transplantation. Yongkang Wu, et al. Front Immunol. 2016;7:319. PMC4994014, F1
Text mining of the figure suggests these Homo sapiens genes: JAK3, PAX5, BCL6, JAK1, CD40, BCR

Caption: IL-21 signaling pathway. Many molecules participate in the IL-21 signaling pathway in B-cells, but the main molecules are IL-21R, JAK, and STAT to activate transcription of Blimp-1, BCL-6, AID, Pax5, SHM, granzyme B, XBP-1, and Bim. Generally, IL-21 binds with the IL-21R of B-cells to trigger signaling pathways. The JAK and STAT family molecules are activated in turn, while the balance of the transcription factors Blimp-1 and BCL-6 control the maturation B-cell.
